EC 1.1.1.292: 1,5-anhydro-D-fructose reductase (1,5-anhydro-D-mannitol-forming)

Reaction catalysed:
- 1,5-anhydro-D-mannitol + NADP(+) = 1,5-anhydro-D-fructose + NADPH + H(+)
Other names: 1,5-anhydro-D-fructose reductase; AFR
Comments:
- Present in some but not all Rhizobium species.
- Differs from hepatic 1,5-anhydro-D-fructose reductase, which yields 1,5-anhydro-D-glucitol as the product (see EC 1.1.1.263).
- In Sinorhizobium morelense, the product of the reaction, 1,5-anhydro-D-mannitol, can be further metabolized to D-mannose.
- Also reduces 1,5-anhydro-D-erythro-hexo-2,3-diulose and 2-ketoaldoses (called osones), such as D-glucosone (D-arabino-hexos-2-ulose) and 6-deoxy-D-glucosone.
- Does not reduce common aldoses and ketoses, or non-sugar aldehydes and ketones.
Class: Oxidoreductases (EC 1.-.-.-) > Acting on the CH-OH group of donors (EC 1.1.-.-) > With NAD(+) or NADP(+) as acceptor (EC 1.1.1.-)
Rhea reactions: 1,5-anhydro-D-mannitol + NADP(+) = 1,5-anhydro-D-fructose + NADPH + H(+) (RHEA:24208); D-mannose + NADP(+) = 2-dehydro-D-glucose + NADPH + H(+) (RHEA:26156)

Swiss-Prot proteins (2 in 2 organisms):
- Ensifer adhaerens (Sinorhizobium morelense): afr (Q2I8V6)
- Rhizobium meliloti (strain 1021) (Ensifer meliloti) (Sinorhizobium meliloti): afr (Q92KZ3)
